MASTL-subfamily protein kinase
EC 2.7.11.36
Class: Transferases > Transferring phosphorus-containing groups > Protein-serine/threonine kinases
Systematic name: ATP:[endosulfine family protein] phosphotransferase (Ser/Thr-phosphorylating)
Also called: MASTL; gwl; greatwall kinase; RIM15; microtubule-associated (MASTL)-subfamily-protein kinase

Reaction
(1) ATP + [endosulfine family protein]-L-serine = ADP + [endosulfine family protein]-O-phospho-L-serine
(2) ATP + [endosulfine family protein]-L-threonine = ADP + [endosulfine family protein]-O-phospho-L-threonine

Substrates
ATP; [endosulfine family protein]-L-serine; [endosulfine family protein]-L-threonine

Products
ADP; [endosulfine family protein]-O-phospho-L-serine; [endosulfine family protein]-O-phospho-L-threonine

Comment
Requires Mg2+. Peptide array data suggest that MASTL prefers to phosphorylate Ser over Thr, followed at position +1 by a bulky hydrophobic (Met, Leu, Phe or Tyr) and with an aromatic residue in the -2 position [4]. Its main role in animal systems is in the regulation of mitosis by phosphorylating a conserved site on endosulfine family proteins (ENSA and ARPP-19 in human), causing them to inhibit the protein phosphatase 2A-B55 [protein phosphatase 2A (PP2A) holoenzyme complex containing a B55-family regulatory subunit] [2].

Orthologs
serine/threonine-protein kinase greatwall (MASTL, GW, K16309): human MASTL
serine/threonine-protein kinase RIM15 (RIM15, K12767): budding yeast RIM15

History
EC 2.7.11.36 created 2024

References
Pearce LR et al. The nuts and bolts of AGC protein kinases. Nat Rev Mol Cell Biol 11:9-22 (2010) PMID:20027184
Castro A and Lorca T. Greatwall kinase at a glance. J Cell Sci 131:jcs222364 (2018) PMID:30355803
Goguet-Rubio P et al. PP2A-B55 Holoenzyme Regulation and Cancer. Biomolecules 10:biom10111586 (2020) PMID:33266510
Johnson JL et al. An atlas of substrate specificities for the human serine/threonine kinome. Nature 613:759-766 (2023) PMID:36631611
